SLIRP: pathway-derived functional interactions
Reactome functional interaction network. Organism: Homo sapiens.

- SLIRP inhibits (-) [inhibition] PNPT1, SUPV3L1.
- SLIRP is functionally linked, without direction, to [same complex] LRPPRC.